Organism: Escherichia coli (strain 55989 / EAEC)

Sub-pathway: adenosylcobalamin from cob(II)yrinate a,c-diamide
Step 7 of 7: Adenosylcobinamide-GDP ribazoletransferase, gene cobS (EC55989_2226), UniProt B7L917, EC 2.7.8.26
  alpha-ribazole + adenosylcob(III)inamide-GDP = adenosylcob(III)alamin + GMP + H(+) [RHEA:16049]
  alpha-ribazole 5'-phosphate + adenosylcob(III)inamide-GDP = adenosylcob(III)alamin 5'-phosphate + GMP + H(+) [RHEA:23560]
  Cofactors: Mg(2+)
  Location: Cell inner membrane; Multi-pass membrane protein
  Function: Joins adenosylcobinamide-GDP and alpha-ribazole to generate adenosylcobalamin (Ado-cobalamin). Also synthesizes adenosylcobalamin 5'-phosphate from adenosylcobinamide-GDP and alpha-ribazole 5'-phosphate.
  Evidence for the pathway: by sequence model

Sub-pathway: precorrin-2 from uroporphyrinogen III
Step 1 of 1: Siroheme synthase, gene cysG (EC55989_3774), UniProt B7L4P2, EC 2.1.1.107, 1.3.1.76, 4.99.1.4
  uroporphyrinogen III + 2 S-adenosyl-L-methionine = precorrin-2 + 2 S-adenosyl-L-homocysteine + H(+) [RHEA:32459]
  precorrin-2 + NAD(+) = sirohydrochlorin + NADH + 2 H(+) [RHEA:15613]
  siroheme + 2 H(+) = sirohydrochlorin + Fe(2+) [RHEA:24360]
  Evidence for the pathway: by sequence model

Sub-pathway: sirohydrochlorin from precorrin-2
Step 1 of 1: Siroheme synthase, gene cysG (EC55989_3774), UniProt B7L4P2, EC 2.1.1.107, 1.3.1.76, 4.99.1.4
  uroporphyrinogen III + 2 S-adenosyl-L-methionine = precorrin-2 + 2 S-adenosyl-L-homocysteine + H(+) [RHEA:32459]
  precorrin-2 + NAD(+) = sirohydrochlorin + NADH + 2 H(+) [RHEA:15613]
  siroheme + 2 H(+) = sirohydrochlorin + Fe(2+) [RHEA:24360]
  Function: Multifunctional enzyme that catalyzes the SAM-dependent methylations of uroporphyrinogen III at position C-2 and C-7 to form precorrin-2 via precorrin-1. Then it catalyzes the NAD-dependent ring dehydrogenation of precorrin-2 to yield sirohydrochlorin. Finally, it catalyzes the ferrochelation of sirohydrochlorin to yield siroheme.
  Evidence for the pathway: by sequence model

Pathway: adenosylcobalamin biosynthesis (cofactor biosynthesis) in Escherichia coli (strain 55989 / EAEC).
